Bone morphogenesis enabled by sh3pxd2b Drer
Organism: Danio rerio
Type: Gene Ontology causal activity model
Gene products: sh3pxd2b

Activities:
1. activity of sh3pxd2b [mutant phenotype: PMID 33234702]
   is causally upstream of or within bone morphogenesis [mutant phenotype: PMID 33234702]
2. activity of sh3pxd2b [mutant phenotype: PMID 33234702]
   is causally upstream of or within connective tissue development [mutant phenotype: PMID 33234702]